MIR30D (Homo sapiens): relations recorded in Comparative Toxicogenomics Database
Pathway Commons computed the links between genes from records about chemicals. Many just mean that two genes share a chemical or a treatment in the cited papers.

MIR30D controls expression of CDH1 [PMID 27481218]; CDH2 [PMID 27481218]; SNAI1 [PMID 27481218]; VIM [PMID 27481218].
MIR30D has its expression controlled by TGFB1.
MIR30D is affected by (+)-schisandrin B [PMID 31697999]; 2,3,7,8-tetrachlorodibenzodioxine [PMID 30096437]; Aluminum [PMID 27506416]; Aroclor 1254 [PMID 27481218]; Licochalcone B [PMID 33647349]; PhIP [PMID 24877718]; Resveratrol [PMID 20637737]; arsenite(3-) [PMID 22728250]; benzo[a]pyrene [PMID 22048643]; cadmium dichloride [PMID 30998937, 35183672]; doxorubicin [PMID 35134991]; fulvestrant [PMID 27481218]; hydrogen peroxide [PMID 26339600]; progesterone [PMID 22950660]; sodium arsenite [PMID 34032870].